MNXR203543: reaction in the MetaNetX namespace

Reaction: holo-[peptidyl-carrier protein] + (2S,3R)-3-methyl-L-phenylalanine + ATP = diphosphate + (3R)-3-methyl-L-phenylalanyl-[peptidyl carrier-protein] + AMP
Not balanced or not checked.
Compounds:
- holo-[peptidyl-carrier protein] (MNXM1090317; rheaG:11480)
- (2S,3R)-3-methyl-L-phenylalanine (MNXM1412116; chebi:232288), C10H13NO2, charge 0, SMILES C[C@H](C1=CC=CC=C1)[C@H]([NH3+])C(=O)[O-]
- ATP (MNXM3; chebi:30616), C10H12N5O13P3, charge -4, SMILES NC1=NC=NC2=C1N=CN2[C@@H]1O[C@H](COP(=O)([O-])OP(=O)([O-])OP(=O)([O-])[O-])[C@@H](O)[C@H]1O
- diphosphate (MNXM11; chebi:33019), HO7P2, charge -3, SMILES [H]OP(=O)([O-])OP(=O)([O-])[O-]
- (3R)-3-methyl-L-phenylalanyl-[peptidyl carrier-protein] (MNXM1563505; rheaG:19870)
- AMP (MNXM728294; chebi:456215), C10H12N5O7P, charge -2, SMILES NC1=NC=NC2=C1N=CN2[C@@H]1O[C@H](COP(=O)([O-])[O-])[C@@H](O)[C@H]1O

The same reaction in each source database:
- Rhea 82303: (2S,3R)-3-methyl-L-phenylalanine + holo-[peptidyl-carrier protein] + ATP = (3R)-3-methyl-L-phenylalanyl-[peptidyl carrier-protein] + AMP + diphosphate
